Regulon: YxeR regulon
Species: Lactobacillus delbrueckii subsp. bulgaricus ATCC BAA-365
Database: RegPrecise 3
Biological process: Antibiotic resistance
Regulator family: TetR
Regulator locus tag: LBUL_1914
Regulog: YxeR - Lactobacillaceae
Regulator type: Transcription factor
Regulation mode: repressor
Size: 3 genes in 1 operons
Method: comparative genomics reconstruction; positions are relative to the first gene's start codon

Regulated operons:
- yxeR-yxeA-yxeB. Sites: GTGTTGGAACGGTGTCACTTT at -73 (score 3.1); AGGGTGACACGGTGTCACGGA at -29 (score 3.5). Genes: yxeR (LBUL_1914): Predicted antibiotic resistance transcriptional reguator, TetR family; yxeA (LBUL_1913): Predicted antimicrobial peptide transporter, permease protein; yxeB (LBUL_1912): Predicted antimicrobial peptide transporter, ATP-binding protein.
